# CD96 signalling
Organism: Mus musculus
Source: CellChatDB v2

Ligand -> receptor pairs (+ joins subunits):
Cd96 -> Pvr (cell-cell contact; PMID 15034010)

Ligand-side genes: Cd96 (T-cell surface protein tactile)
Receptor genes: Pvr